Organism: Homo sapiens

Regulation collected from pathway and interaction resources:
1. Signalling regulators without a cited paper, each activates [this gene product]: CD40 [Wang]
2. MITF (Microphthalmia-associated transcription factor) induces transcription of [this gene product] [ExTRI, NTNU.Curated; PMID 21990371, 23980096]
3. SPI1 (Transcription factor PU.1) induces transcription of [this gene product] [ExTRI, NTNU.Curated; PMID 17402846, 21990371]
4. TAL1 (T-cell acute lymphocytic leukemia protein 1) represses transcription of [this gene product] [ExTRI, NTNU.Curated, PAZAR, DoRothEA confidence D; PMID 21990371, 23980096]
5. AR (Androgen receptor) regulates transcription of [this gene product] [HTRIdb; PMID 20610535]

Intercellular roles and location: cell surface, intracellular, plasma membrane, transmembrane

Target: DCSTAMP
Identifier: Q9H295
Protein name: Dendritic cell-specific transmembrane protein